pathway: Carotenoid biosynthesis

ModelSEED model template for mycobacteria. Each reaction is followed by the functional roles that bring it into a model.

2 Geranylgeranyl diphosphate => PPi + Prephytoene diphosphate (rxn01489; conditional)
  requires: Phytoene synthase (EC 2.5.1.32)
Prephytoene diphosphate => PPi + 15-cis-Phytoene (rxn02945; conditional)
  requires: Phytoene synthase (EC 2.5.1.32)
NADPH + O2 + H+ + (-)-ABA <=> H2O + NADP + 8'-Hydroxyabscisate (rxn04981; conditional)
8'-Hydroxyabscisate <=> Phaseic acid (rxn07407; gapfilling)
H2O + Neurosporene <=> Chloroxanthin (rxn07363; conditional)
  requires: carotenoid 1,2-hydratase (EC 4.2.1.131)
Chloroxanthin <=> 2 H+ + Demethylspheroidene (rxn15686; gapfilling)
S-Adenosyl-L-methionine + Demethylspheroidene <=> S-Adenosyl-homocysteine + H+ + Spheroidene (rxn07366; conditional)
H2O + Spheroidene <=> Hydroxyspheroidene (rxn07367; conditional)
  requires: carotenoid 1,2-hydratase (EC 4.2.1.131)
O2 + Hydroxyspheroidene <=> H2O + Hydroxyspheroidenone (rxn07369; conditional)
H2O + Spheroidenone <=> Hydroxyspheroidenone (rxn07370; conditional)
  requires: carotenoid 1,2-hydratase (EC 4.2.1.131)
H2O + Chlorobactene <=> Hydroxychlorobactene (rxn07374; conditional)
  requires: carotenoid 1,2-hydratase (EC 4.2.1.131)
R.g.-Keto I <=> Thiothece-474 (rxn07639; gapfilling)
Thiothece-474 <=> 4 H+ + Okenone (rxn07640; gapfilling)
NADH + O2 + H+ + Echinenone => H2O + NAD + 3-Hydroxyechinenone (rxn15689; gapfilling)
9,15,9'-tricis-zeta-Carotene <=> 9,9'-Di-cis-zeta-carotene (rxn16498; gapfilling)
9,9'-Di-cis-zeta-carotene + C15602 <=> 7,9,9'-tricis-Neurosporene + p-Hydroquinone (rxn16499; gapfilling)
C15602 + 7,9,9'-tricis-Neurosporene <=> 7,9,7',9'-Tetra-cis-lycopene + p-Hydroquinone (rxn16501; gapfilling)
7,9,7',9'-Tetra-cis-lycopene <=> Lycopene (rxn07343; conditional)
Lycopene <=> gamma-Carotene (rxn03646; conditional)
H2O + gamma-Carotene <=> 1'-Hydroxy-gamma-carotene (rxn07347; conditional)
  requires: carotenoid 1,2-hydratase (EC 4.2.1.131)
FAD + 4,4'-Diaponeurosporene <=> FADH2 + 4,4'-Diapolycopene (rxn16594; gapfilling)
Presqualene diphosphate => PPi + Dehydrosqualene (rxn16635; gapfilling)
Dehydrosqualene => 6 H+ + 4,4'-Diaponeurosporene (rxn07468; conditional)
  requires: Dehydrosqualene desaturase (EC 1.14.99.-) (Diapophytoene desaturase) (4,4'-diapophytoene desaturase)
delta-Carotene <=> alpha-Carotene (rxn04771; conditional)
delta-Carotene <=> Lycopene (rxn04772; conditional)
delta-Carotene <=> epsilon-Carotene (rxn07631; conditional)
Prephytoene diphosphate => PPi + Phytoene (rxn05031; conditional)
  requires: Phytoene synthase (EC 2.5.1.32)
H2O + Lycopene <=> Rhodopin (rxn07350; conditional)
  requires: carotenoid 1,2-hydratase (EC 4.2.1.131)
S-Adenosyl-L-methionine + Rhodopin <=> S-Adenosyl-homocysteine + H+ + 3,4-Dihydroanhydrorhodovibrin (rxn07358; conditional)
H2O + 3,4-Dihydroanhydrorhodovibrin <=> 3',4'-Dihydrorhodovibrin (rxn07359; conditional)
  requires: carotenoid 1,2-hydratase (EC 4.2.1.131)
S-Adenosyl-L-methionine + 3',4'-Dihydrorhodovibrin <=> S-Adenosyl-homocysteine + H+ + 3,4,3',4'-Tetrahydrospirilloxanthin (rxn07360; conditional)
S-Adenosyl-L-methionine + 3,4-Dehydrorhodopin <=> S-Adenosyl-homocysteine + H+ + Anhydrorhodovibrin (rxn07352; conditional)
H2O + Anhydrorhodovibrin <=> Rhodovibrin (rxn07353; conditional)
  requires: carotenoid 1,2-hydratase (EC 4.2.1.131)
Rhodovibrin <=> 2 H+ + Hydroxyspirilloxanthin (rxn15685; gapfilling)
S-Adenosyl-L-methionine + Hydroxyspirilloxanthin <=> S-Adenosyl-homocysteine + H+ + Spirilloxanthin (rxn07355; conditional)
O2 + Spirilloxanthin <=> H2O + 2-Ketospirilloxanthin (rxn07356; conditional)
O2 + 2-Ketospirilloxanthin <=> H2O + 2,2'-Diketospirilloxanthin (rxn07357; conditional)
O2 + Spheroidene <=> H2O + Spheroidenone (rxn07368; conditional)
gamma-Carotene <=> beta-Carotene (rxn11574; conditional)
beta-Carotene => Strigolactone ABC-rings (rxn15892; gapfilling)
Strigolactone ABC-rings => 5-Deoxystrigol (rxn15893; gapfilling)
5-Deoxystrigol => Strigol (rxn15894; gapfilling)
O2 + Lycopene + AH2 <=> H2O + A + 3,4-Dehydrolycopene (rxn15683; gapfilling)
A + Rhodopin <=> AH2 + 3,4-Dehydrorhodopin (rxn15684; gapfilling)
4 O2 + 4 AH2 + 4,4'-Diapolycopene <=> 6 H2O + 4 A + 4,4'-Diapolycopenedial (rxn16514; gapfilling)
O2 + Torulene => 3-Methylbut-2-enal + 4'-Apo-beta,psi-caroten-4'-al (rxn16624; gapfilling)
H2O + NAD + 4'-Apo-beta,psi-caroten-4'-al <=> NADH + 2 H+ + Neurosporaxanthin (rxn16625; gapfilling)
3,4-Dehydrolycopene => Torulene (rxn22285; gapfilling)
beta-Carotene => 9-cis-beta-carotene (rxn37739; gapfilling)
beta-Ionone + 9-cis-10'-apo-beta-carotenal => O2 + 9-cis-beta-carotene (rxn37740; gapfilling)
2 O2 + 9-cis-10'-apo-beta-carotenal <=> carlactone + (2E,4E,6E)-7-hydroxy-4-methylhepta-2,4,6-trienal (rxn37741; gapfilling)